Andostrane conjugates
=====================

SwissLipids class SLM:000782306.
Parent class: Androstane derivatives
ChEBI: CHEBI:167106
Lipid structures in the class: 5